Pathway figure: Summary of Olea europaea extract and its active compounds’ mechanism of action on signaling pathway of EMT
Paper: Modulation of Epithelial to Mesenchymal Transition Signaling Pathways by Olea Europaea and Its Active Compounds. Rabiatul Adawiyah Razali, et al. Int J Mol Sci. 2019 Jul;20(14):3492. PMC6679150, Figure 2
Possible Homo sapiens genes, matched automatically to the figure's text: NRAS, SMAD1, WNT5A, WNT6, HRAS, AKT3, PIK3CD, WNT7A, WNT3, WNT2B, WNT9A, WNT9B, WNT10A, WNT5B, WNT3A, PIK3R6, PIK3R5, PIK3R4, PIK3CA, PIK3CB, PIK3CG, KRAS, TGFB3, WNT16, WNT4, WNT1, SMAD2, SMAD3, SMAD4, SMAD5, SMAD6, SMAD7, SMAD9, WNT8B, WNT10B, WNT11, FZD9, MAP2K1, MAP2K2, WNT2, ACD, CTNNB1, FZD7, FZD10, WNT7B, WNT8A, FZD2, TGFB1, TGFB2, FZD1, FZD4, FZD6, PIK3R3, AKT2, AKT1, FZD5, FZD3, FZD8
